ModelSEED biochemistry: compounds

Cinncassiol B (cpd19252): formula C20H32O8, charge 0, mass 400.0; SMILES CC(CO)[C@@]1(O)C[C@]2(O)[C@@]3(C)C[C@]4(O)O[C@@]5([C@H](O)[C@@H](C)CC[C@]35O)[C@@]2(O)[C@@]41C; InChIKey LIGPZBKBGCJTGC-SSVDOWGTSA-N; KEGG C17648
Eudesobovatol B (cpd19253): formula C33H44O4, charge 0, mass 504.0; SMILES C=CCc1ccc(Oc2cc(C=CC)cc(O)c2O[C@]2(C)CCC[C@]3(C)CC[C@@H](C(C)(C)O)C[C@H]32)cc1; InChIKey AVYKOTVNUMMNJK-CLRSYFRZSA-N; KEGG C17677
Senegin III (cpd19254): formula C75H111O35, charge -1, mass 1572.0; SMILES COc1ccc(/C=C/C(=O)O[C@@H]2[C@H](O[C@@H]3O[C@@H](C)[C@H](O)[C@@H](O)[C@H]3O)[C@@H](O[C@@H]3O[C@@H](C)[C@H](O[C@@H]4OC[C@@H](O[C@@H]5O[C@H](CO)[C@H](O)[C@H](O)[C@H]5O)[C@H](O)[C@H]4O)[C@@H](O)[C@H]3O)[C@H](OC(=O)[C@]34CCC(C)(C)C[C@H]3C3=CC[C@@H]5[C@@]6(C)C[C@H](O)[C@H](O[C@@H]7O[C@H](CO)[C@@H](O)[C@H](O)[C@H]7O)[C@@](C)(C(=O)[O-])[C@@H]6CC[C@@]5(C)[C@]3(CO)CC4)O[C@@H]2C)cc1; InChIKey QSTBHNPMHXYCII-KJCIHCEPSA-M; KEGG C17760
Senegin IV (cpd19255): formula C81H121O39, charge -1, mass 1718.0; SMILES COc1ccc(/C=C/C(=O)O[C@@H]2[C@H](O[C@@H]3O[C@@H](C)[C@H](O)[C@@H](O)[C@H]3O)[C@@H](O[C@@H]3O[C@@H](C)[C@H](O[C@@H]4OC[C@@H](O[C@@H]5O[C@H](CO)[C@H](O)[C@H](O)[C@H]5O)[C@H](O)[C@H]4O)[C@@H](O[C@@H]4O[C@@H](C)[C@H](O)[C@@H](O)[C@H]4O)[C@H]3O)[C@H](OC(=O)[C@]34CCC(C)(C)C[C@H]3C3=CC[C@@H]5[C@@]6(C)C[C@H](O)[C@H](O[C@@H]7O[C@H](CO)[C@@H](O)[C@H](O)[C@H]7O)[C@@](C)(C(=O)[O-])[C@@H]6CC[C@@]5(C)[C@]3(CO)CC4)O[C@@H]2C)cc1; InChIKey ARSZFSLDAVWWJY-OKMFKZBXSA-M; KEGG C17761
Homoplantaginin (cpd19256): formula C22H21O11, charge -1, mass 462.0; SMILES COc1c(O[C@@H]2O[C@H](CO)[C@@H](O)[C@H](O)[C@H]2O)cc2oc(-c3ccc(O)cc3)cc(=O)c2c1[O-]; InChIKey GCLAFEGUXXHIFT-IWLDQSELSA-M; synonyms Hispidulin 7-O-glucoside; Hispiduloside; KEGG C17762
6-Hydroxyluteolin 7-glucoside (cpd19257): formula C21H19O12, charge -1, mass 464.0; SMILES O=c1cc(-c2ccc(O)c(O)c2)oc2cc(O[C@@H]3O[C@H](CO)[C@@H](O)[C@H](O)[C@H]3O)c(O)c([O-])c12; InChIKey HYPKUHLLPBGDLF-IAAKTDFRSA-M; KEGG C17763
Condurangogenin C (cpd19258): formula C32H44O7, charge 0, mass 540.0; SMILES CC(=O)O[C@H]1[C@H]2[C@@H](CC[C@H]3C[C@@H](O)CC[C@@]32C)[C@@]2(O)CC[C@H](C(C)O)[C@@]2(C)[C@@H]1OC(=O)/C=C/c1ccccc1; InChIKey NUPFZNSJJIZBGR-DSXGPZHDSA-N; KEGG C17766
Condurangogenin A (cpd19259): formula C32H42O7, charge 0, mass 538.0; SMILES CC(=O)O[C@H]1[C@H]2[C@@H](CC[C@H]3C[C@@H](O)CC[C@@]32C)[C@@]2(O)CC[C@H](C(C)=O)[C@@]2(C)[C@@H]1OC(=O)/C=C/c1ccccc1; InChIKey SGDAJMSNTKLPML-SKMKETMKSA-N; synonyms Kondurangogenin A; KEGG C17767
Condurango glycoside A0 (cpd19260): formula C59H88O22, charge 0, mass 1148.0; SMILES CO[C@H]1[C@@H](O)[C@H](O[C@@H]2[C@@H](C)O[C@@H](O[C@H]3[C@@H](OC)C[C@H](O[C@H]4CC[C@@]5(C)[C@@H](CC[C@@H]6[C@@H]5[C@H](OC(C)=O)[C@@H](OC(=O)/C=C/c5ccccc5)[C@]5(C)[C@@H](C(C)=O)CC[C@]65O)C4)O[C@@H]3C)C[C@H]2OC)O[C@H](C)[C@H]1O[C@@H]1O[C@H](CO)[C@@H](O)[C@H](O)[C@H]1O; InChIKey HZQLSCOFJKYUJZ-YHTZNGRXSA-N; KEGG C17768
Condurango glycoside C (cpd19261): formula C53H80O17, charge 0, mass 988.0; SMILES CO[C@H]1[C@@H](O)[C@H](O[C@@H]2[C@@H](C)O[C@@H](O[C@H]3[C@@H](OC)C[C@H](O[C@H]4CC[C@@]5(C)[C@@H](CC[C@@H]6[C@@H]5[C@H](OC(C)=O)[C@@H](OC(=O)/C=C/c5ccccc5)[C@]5(C)[C@@H](C(C)O)CC[C@]65O)C4)O[C@@H]3C)C[C@H]2OC)O[C@H](C)[C@H]1O; InChIKey IKKHGFKXLCWNTF-VSAWNDJUSA-N; KEGG C17769
Cycloaraloside C (cpd19262): formula C41H68O14, charge 0, mass 784.0; SMILES CC(C)(O)[C@@H]1CC[C@](C)([C@H]2[C@@H](O)C[C@@]3(C)[C@@H]4C[C@H](O)[C@H]5C(C)(C)[C@@H](O[C@@H]6O[C@H](CO)[C@@H](O)[C@H](O)[C@H]6O[C@@H]6OC[C@](O)(CO)[C@H]6O)CC[C@@]56C[C@@]46CC[C@]23C)O1; InChIKey DMAOFWOOOIHKPU-NNGAJOSASA-N; KEGG C17791
Cycloaraloside F (cpd19263): formula C47H78O19, charge 0, mass 946.0; SMILES CC(C)(O[C@@H]1O[C@H](CO)[C@@H](O)[C@H](O)[C@H]1O)[C@@H]1CC[C@](C)([C@H]2[C@@H](O)C[C@@]3(C)[C@@H]4C[C@H](O)[C@H]5C(C)(C)[C@@H](O[C@@H]6O[C@H](CO)[C@@H](O)[C@H](O)[C@H]6O[C@@H]6OC[C@](O)(CO)[C@H]6O)CC[C@@]56C[C@@]46CC[C@]23C)O1; InChIKey YRRJXVAUNQTHBA-AHHXIVGRSA-N; KEGG C17792
Isoastragaloside I (cpd19264): formula C45H72O16, charge 0, mass 868.0; SMILES CC(=O)O[C@H]1[C@H](O[C@H]2CC[C@]34C[C@]35CC[C@]3(C)[C@@H]([C@@]6(C)CC[C@@H](C(C)(C)O)O6)[C@@H](O)C[C@@]3(C)[C@@H]5C[C@H](O[C@@H]3O[C@H](CO)[C@@H](O)[C@H](O)[C@H]3O)[C@H]4C2(C)C)OC[C@@H](OC(C)=O)[C@@H]1O; InChIKey HVPKALQHGQMJER-XOUPSZAESA-N; KEGG C17793
Isoastragaloside II (cpd19265): formula C43H70O15, charge 0, mass 826.0; SMILES CC(=O)O[C@@H]1[C@@H](O)[C@H](O[C@H]2CC[C@]34C[C@]35CC[C@]3(C)[C@@H]([C@@]6(C)CC[C@@H](C(C)(C)O)O6)[C@@H](O)C[C@@]3(C)[C@@H]5C[C@H](O[C@@H]3O[C@H](CO)[C@@H](O)[C@H](O)[C@H]3O)[C@H]4C2(C)C)OC[C@H]1O; InChIKey SMZYCXAYGPGYRS-NGTUZWGPSA-N; KEGG C17794
Astragaloside I (cpd19266): formula C45H72O16, charge 0, mass 868.0; SMILES CC(=O)O[C@@H]1[C@@H](OC(C)=O)[C@H](O[C@H]2CC[C@]34C[C@]35CC[C@]3(C)[C@@H]([C@@]6(C)CC[C@@H](C(C)(C)O)O6)[C@@H](O)C[C@@]3(C)[C@@H]5C[C@H](O[C@@H]3O[C@H](CO)[C@@H](O)[C@H](O)[C@H]3O)[C@H]4C2(C)C)OC[C@H]1O; InChIKey KXHCYYSIAXMSPA-OOCCOBHWSA-N; KEGG C17797
Astragaloside II (cpd19267): formula C43H70O15, charge 0, mass 826.0; SMILES CC(=O)O[C@H]1[C@H](O[C@H]2CC[C@]34C[C@]35CC[C@]3(C)[C@@H]([C@@]6(C)CC[C@@H](C(C)(C)O)O6)[C@@H](O)C[C@@]3(C)[C@@H]5C[C@H](O[C@@H]3O[C@H](CO)[C@@H](O)[C@H](O)[C@H]3O)[C@H]4C2(C)C)OC[C@@H](O)[C@@H]1O; InChIKey AYWNHWGQTMCQIV-PENCHUSISA-N; KEGG C17798
Astragaloside IV (cpd19268): formula C41H68O14, charge 0, mass 784.0; SMILES CC(C)(O)[C@@H]1CC[C@](C)([C@H]2[C@@H](O)C[C@@]3(C)[C@@H]4C[C@H](O[C@@H]5O[C@H](CO)[C@@H](O)[C@H](O)[C@H]5O)[C@H]5C(C)(C)[C@@H](O[C@@H]6OC[C@@H](O)[C@H](O)[C@H]6O)CC[C@@]56C[C@@]46CC[C@]23C)O1; InChIKey QMNWISYXSJWHRY-YLNUDOOFSA-N; KEGG C17799
Astragaloside V (cpd19269): formula C47H78O19, charge 0, mass 946.0; SMILES CC(C)(O[C@@H]1O[C@H](CO)[C@@H](O)[C@H](O)[C@H]1O)[C@@H]1CC[C@](C)([C@H]2[C@@H](O)C[C@@]3(C)[C@@H]4C[C@H](O)[C@H]5C(C)(C)[C@@H](O[C@@H]6OC[C@@H](O)[C@H](O)[C@H]6O[C@@H]6O[C@H](CO)[C@@H](O)[C@H](O)[C@H]6O)CC[C@@]56C[C@@]46CC[C@]23C)O1; InChIKey MZILQGNQYYOFEZ-CYMQOIIDSA-N; KEGG C17800
Astragaloside VI (cpd19270): formula C47H78O19, charge 0, mass 946.0; SMILES CC(C)(O)[C@@H]1CC[C@](C)([C@H]2[C@@H](O)C[C@@]3(C)[C@@H]4C[C@H](O[C@@H]5O[C@H](CO)[C@@H](O)[C@H](O)[C@H]5O)[C@H]5C(C)(C)[C@@H](O[C@@H]6OC[C@@H](O)[C@H](O)[C@H]6O[C@@H]6O[C@H](CO)[C@@H](O)[C@H](O)[C@H]6O)CC[C@@]56C[C@@]46CC[C@]23C)O1; InChIKey FLPVEPQEIRRVKG-SXCMWBRFSA-N; KEGG C17801
Astragaloside VII (cpd19271): formula C47H78O19, charge 0, mass 946.0; SMILES CC(C)(O[C@@H]1O[C@H](CO)[C@@H](O)[C@H](O)[C@H]1O)[C@@H]1CC[C@](C)([C@H]2[C@@H](O)C[C@@]3(C)[C@@H]4C[C@H](O[C@@H]5O[C@H](CO)[C@@H](O)[C@H](O)[C@H]5O)[C@H]5C(C)(C)[C@@H](O[C@@H]6OC[C@@H](O)[C@H](O)[C@H]6O)CC[C@@]56C[C@@]46CC[C@]23C)O1; InChIKey YDELUYNKSQLCJK-WJFBLDTJSA-N; KEGG C17802
Clematichinenoside A (cpd19272): formula C52H84O20, charge 0, mass 1028.0; SMILES C[C@@H]1O[C@@H](O[C@H]2[C@H](O[C@H]3CC[C@]4(C)[C@H]5CC=C6[C@@H]7CC(C)(C)CC[C@]7(C(=O)O[C@@H]7O[C@H](CO)[C@@H](O)[C@H](O)[C@H]7O)CC[C@@]6(C)[C@]5(C)CC[C@H]4C3(C)C)OC[C@H](O)[C@@H]2O)[C@H](O)[C@H](O[C@@H]2OC[C@@H](O)[C@@H](O)[C@H]2O)[C@H]1O; InChIKey JJSJZGSCSPQRQH-MOTOBBMOSA-N; KEGG C17804
Clematichinenoside B (cpd19273): formula C70H114O35, charge 0, mass 1514.0; SMILES C[C@@H]1O[C@@H](O[C@H]2[C@H](O)[C@@H](O)[C@H](O[C@H]3[C@H](O)[C@@H](O)[C@H](OC(=O)[C@]45CCC(C)(C)C[C@H]4C4=CC[C@@H]6[C@@]7(C)CC[C@H](O[C@@H]8OC[C@H](O)[C@H](O)[C@H]8O[C@@H]8O[C@@H](C)[C@H](O)[C@@H](O[C@@H]9OC[C@@H](O[C@@H]%10O[C@H](CO)[C@@H](O)[C@H](O)[C@H]%10O)[C@@H](O)[C@H]9O)[C@H]8O)[C@@](C)(CO)[C@@H]7CC[C@@]6(C)[C@]4(C)CC5)O[C@@H]3CO)O[C@@H]2CO)[C@H](O)[C@H](O)[C@H]1O; InChIKey BCFDXLPPHIQFBU-XJPDAGPNSA-N; KEGG C17805
Clematichinenoside C (cpd19274): formula C70H114O34, charge 0, mass 1498.0; SMILES C[C@@H]1O[C@@H](O[C@H]2[C@H](O)[C@@H](O)[C@H](OC[C@H]3O[C@@H](OC(=O)[C@]45CCC(C)(C)C[C@H]4C4=CC[C@@H]6[C@@]7(C)CC[C@H](O[C@@H]8OC[C@H](O)[C@H](O)[C@H]8O[C@@H]8O[C@@H](C)[C@H](O)[C@@H](O[C@@H]9OC[C@@H](O[C@@H]%10O[C@H](CO)[C@@H](O)[C@H](O)[C@H]%10O)[C@@H](O)[C@H]9O)[C@H]8O)C(C)(C)[C@@H]7CC[C@@]6(C)[C@]4(C)CC5)[C@H](O)[C@@H](O)[C@@H]3O)O[C@@H]2CO)[C@H](O)[C@H](O)[C@H]1O; InChIKey COIHWEMJSUDENE-AQQAMTNWSA-N; KEGG C17806
Huzhongoside B (cpd19275): formula C64H104O29, charge 0, mass 1336.0; SMILES C[C@@H]1O[C@@H](O[C@H]2[C@H](O)[C@@H](O)[C@H](OC[C@H]3O[C@@H](OC(=O)[C@]45CCC(C)(C)C[C@H]4C4=CC[C@@H]6[C@@]7(C)CC[C@H](O[C@@H]8OC[C@H](O)[C@H](O)[C@H]8O[C@@H]8O[C@@H](C)[C@H](O)[C@@H](O[C@@H]9OC[C@@H](O)[C@@H](O)[C@H]9O)[C@H]8O)C(C)(C)[C@@H]7CC[C@@]6(C)[C@]4(C)CC5)[C@H](O)[C@@H](O)[C@@H]3O)O[C@@H]2CO)[C@H](O)[C@H](O)[C@H]1O; InChIKey GROQHEZXWUJYNW-SBYZPOCPSA-N; KEGG C17807
Activin A (cpd19276): KEGG C17813
Gomisin B (cpd19277): formula C28H34O9, charge 0, mass 514.0; SMILES C/C=C(/C)C(=O)O[C@H]1c2cc(OC)c(OC)c(OC)c2-c2c(cc3c(c2OC)OCO3)C[C@H](C)[C@]1(C)O; InChIKey BKGUPIVDQHHVMV-RZGKOBFOSA-N; synonyms Schisantherin B; KEGG C17814
Gomisin D (cpd19278): formula C28H34O10, charge 0, mass 530.0; SMILES COc1cc2c(c(OC)c1OC)-c1c3cc4c(c1OC[C@@H](C)[C@@](C)(O)C(=O)O[C@@H]2[C@@](C)(O)[C@@H](C)C3)OCO4; InChIKey VLLFEMVDMFTBHG-KMIFWYFFSA-N; KEGG C17816
Gomisin E (cpd19279): formula C28H34O9, charge 0, mass 514.0; SMILES COc1cc2c(c(OC)c1OC)-c1c3cc4c(c1OC[C@@H](C)[C@@](C)(O)C(=O)O[C@@H]2[C@@H](C)[C@@H](C)C3)OCO4; InChIKey MLGBLGQFPHASJN-RKZUNUFISA-N; KEGG C17817
Gomisin F (cpd19280): formula C28H34O9, charge 0, mass 514.0; SMILES C/C=C(/C)C(=O)O[C@H]1c2cc3c(c(OC)c2-c2c(cc(OC)c(OC)c2OC)C[C@H](C)[C@]1(C)O)OCO3; InChIKey ZIBVHHLTJKYXEB-RZGKOBFOSA-N; KEGG C17818
Gomisin G (cpd19281): formula C30H32O9, charge 0, mass 536.0; SMILES COc1cc2c(c(OC)c1OC)-c1c(cc3c(c1OC)OCO3)[C@H](OC(=O)c1ccccc1)[C@@](C)(O)[C@@H](C)C2; InChIKey OFDWKHIQKPKRKY-DSASHONVSA-N; KEGG C17819
Gomisin H (cpd19282): formula C23H30O7, charge 0, mass 418.0; SMILES COc1cc2c(c(O)c1OC)-c1c(cc(OC)c(OC)c1OC)C[C@](C)(O)[C@@H](C)C2; InChIKey NLJJSPKWNBUDNS-MYODQAERSA-N; KEGG C17820
Protojujuboside A (cpd19283): formula C64H106O32, charge 0, mass 1386.0; SMILES CC(C)=C[C@@H](C[C@](C)(O)[C@H]1C(=O)C[C@]2(CO)[C@@H]1CC[C@@H]1[C@@]3(C)CC[C@H](O[C@@H]4OC[C@H](O)[C@H](O[C@@H]5O[C@H](CO[C@@H]6O[C@H](CO)[C@@H](O)[C@H](O)[C@H]6O)[C@@H](O)[C@H](O)[C@H]5O[C@@H]5OC[C@@H](O)[C@H](O)[C@H]5O)[C@H]4O[C@@H]4O[C@@H](C)[C@H](O)[C@@H](O)[C@H]4O)C(C)(C)[C@@H]3CC[C@]12C)O[C@@H]1O[C@H](CO)[C@@H](O)[C@H](O)[C@H]1O; InChIKey DAYKIQFQZVAKAA-DJISZYPWSA-N; KEGG C17828
Protojujuboside B (cpd19284): formula C58H96O27, charge 0, mass 1224.0; SMILES CC(C)=C[C@@H](C[C@](C)(O)[C@H]1C(=O)C[C@]2(CO)[C@@H]1CC[C@@H]1[C@@]3(C)CC[C@H](O[C@@H]4OC[C@H](O)[C@H](O[C@@H]5O[C@H](CO)[C@@H](O)[C@H](O)[C@H]5O[C@@H]5OC[C@@H](O)[C@H](O)[C@H]5O)[C@H]4O[C@@H]4O[C@@H](C)[C@H](O)[C@@H](O)[C@H]4O)C(C)(C)[C@@H]3CC[C@]12C)O[C@@H]1O[C@H](CO)[C@@H](O)[C@H](O)[C@H]1O; InChIKey JWDBYPGADNNYPU-KRACRRDZSA-N; KEGG C17829
Protojujuboside B1 (cpd19285): formula C58H96O27, charge 0, mass 1224.0; SMILES CC(C)=C[C@@H](C[C@](C)(O)[C@H]1C(=O)C[C@]2(CO)[C@@H]1CC[C@@H]1[C@@]3(C)CC[C@H](O[C@@H]4OC[C@H](O)[C@H](O[C@@H]5O[C@H](CO)[C@@H](O)[C@H](O)[C@H]5O[C@@H]5OC[C@@H](O)[C@H](O)[C@H]5O)[C@H]4O[C@@H]4O[C@@H](C)[C@@H](O)[C@@H](O)[C@@H]4O)C(C)(C)[C@@H]3CC[C@]12C)O[C@@H]1O[C@H](CO)[C@@H](O)[C@H](O)[C@H]1O; InChIKey JWDBYPGADNNYPU-HFNHGWQBSA-N; KEGG C17830
Jujuboside A (cpd19286): formula C58H94O26, charge 0, mass 1206.0; SMILES CC(C)=C[C@H]1C[C@](C)(O)[C@@H]2[C@H]3CC[C@@H]4[C@@]5(C)CC[C@H](O[C@@H]6OC[C@H](O)[C@H](O[C@@H]7O[C@H](CO[C@@H]8O[C@H](CO)[C@@H](O)[C@H](O)[C@H]8O)[C@@H](O)[C@H](O)[C@H]7O[C@@H]7OC[C@@H](O)[C@H](O)[C@H]7O)[C@H]6O[C@@H]6O[C@@H](C)[C@H](O)[C@@H](O)[C@H]6O)C(C)(C)[C@@H]5CC[C@@]4(C)[C@@]34CO[C@@]2(C4)O1; InChIKey KVKRFLVYJLIZFD-OQVAHBRNSA-N; KEGG C17831
Jujuboside B (cpd19287): formula C52H84O21, charge 0, mass 1044.0; SMILES CC(C)=C[C@H]1C[C@](C)(O)[C@@H]2[C@H]3CC[C@@H]4[C@@]5(C)CC[C@H](O[C@@H]6OC[C@H](O)[C@H](O[C@@H]7O[C@H](CO)[C@@H](O)[C@H](O)[C@H]7O[C@@H]7OC[C@@H](O)[C@H](O)[C@H]7O)[C@H]6O[C@@H]6O[C@@H](C)[C@H](O)[C@@H](O)[C@H]6O)C(C)(C)[C@@H]5CC[C@@]4(C)[C@@]34CO[C@@]2(C4)O1; InChIKey OAVAUZCEOWCYCC-QEOGCQCLSA-N; KEGG C17832